Methylglyoxal degradation in Pseudomonas entomophila (strain DSM 28517 / CCUG 61470 / CECT 7985 / L48)

Class: Secondary metabolite metabolism

Sub-pathway: (R)-lactate from methylglyoxal
Step 2 of 2: Hydroxyacylglutathione hydrolase, gene gloB (PSEEN3561), UniProt Q1I7T2, EC 3.1.2.6
  an S-(2-hydroxyacyl)glutathione + H2O = a 2-hydroxy carboxylate + glutathione + H(+) [RHEA:21864]
  Cofactors: Zn(2+)
  Evidence for the pathway: by sequence model
